EC 5.4.99.5: chorismate mutase

Reaction catalysed:
- chorismate = prephenate
Other names: hydroxyphenylpyruvate synthase
Class: Isomerases (EC 5.-.-.-) > Intramolecular transferases (EC 5.4.-.-) > Transferring other groups (EC 5.4.99.-)
Rhea reactions: chorismate = prephenate (RHEA:13897)
Cofactors recorded on its proteins: Mg(2+) (4)
Pathways recorded on its proteins:
- Metabolic intermediate biosynthesis; prephenate biosynthesis; prephenate from chorismate (44)
- Amino-acid biosynthesis; L-phenylalanine biosynthesis; phenylpyruvate from prephenate (12)
- Siderophore biosynthesis; mycobactin biosynthesis (4)
- Amino-acid biosynthesis; L-tyrosine biosynthesis; (4-hydroxyphenyl)pyruvate from prephenate (NAD(+) route) (4)
- Metabolic intermediate biosynthesis; chorismate biosynthesis; chorismate from D-erythrose 4-phosphate and phosphoenolpyruvate (1)
- Siderophore biosynthesis; salicylate biosynthesis (1)

Swiss-Prot proteins (50 in 33 organisms):
- Aquifex aeolicus (strain VF5): pheA (O67085)
- Arabidopsis thaliana (Mouse-ear cress): CM1 (P42738), CM2 (Q9S7H4), CM3 (Q9C544)
- Aspergillus nidulans (strain FGSC A4 / ATCC 38163 / CBS 112.46 / NRRL 194 / M139) (Emericella nidulans): aroC (G5EB37)
- Bacillus subtilis (strain 168): aroA (P39912), aroH (P19080)
- Buchnera aphidicola subsp. Acyrthosiphon pisum (strain APS) (Acyrthosiphon pisum symbiotic bacterium): pheA (P57472)
- Buchnera aphidicola subsp. Baizongia pistaciae (strain Bp): pheA (Q89AE5)
- Buchnera aphidicola subsp. Schizaphis graminum (strain Sg): pheA (Q8K9F8)
- Enterobacter agglomerans (Erwinia herbicola) (Pantoea agglomerans): aroQ (P42517), pheA (Q02286), tyrA (Q02287)
- Erysiphe quercicola (Hevea powdery mildew): CMU (A0A5B8NIM2)
- Escherichia coli (strain K12): pheA (P0A9J8), tyrA (P07023)
- Escherichia coli O157:H7: pheA (P0A9J9)
- Haemophilus influenzae (strain ATCC 51907 / DSM 11121 / KW20 / Rd): pheA (P43900), tyrA (P43902)
- Methanocaldococcus jannaschii (strain ATCC 43067 / DSM 2661 / JAL-1 / JCM 10045 / NBRC 100440) (Methanococcus jannaschii): aroQ (Q57696)
- Mycobacterium bovis (strain ATCC BAA-935 / AF2122/97): BQ2027_MB0973C (P64768), mbtI (Q7TYQ1)
- Mycobacterium tuberculosis (strain ATCC 25618 / H37Rv): Rv0948c (P9WIC1), mbtI (P9WFX1), Rv1885c (P9WIB9)
- Mycobacterium tuberculosis (strain CDC 1551 / Oshkosh): MT0975 (P9WIC0), mbtI (P9WFX0), MT1933 (P9WIB8)
- Mycolicibacterium paratuberculosis (strain ATCC BAA-968 / K-10) (Mycobacterium paratuberculosis): mbtI (Q73XV3)
- Mycolicibacterium smegmatis (strain ATCC 700084 / mc(2)155) (Mycobacterium smegmatis): MSMEG_5536 (A0R3N5), MSMEG_2111 (A0QU81)
- Mycosarcoma maydis (Corn smut fungus) (Ustilago maydis): CMU1 (A0A0D1DWQ2)
- Neisseria gonorrhoeae (strain ATCC 700825 / FA 1090): pheA (Q9ZHY3)
- Petunia hybrida (Petunia): CM1 (D2CSU4), CM2 (D2CSU5)
- Pichia angusta (Yeast) (Hansenula polymorpha): ARO7 (Q9P4D8)
- Pseudomonas aeruginosa (strain ATCC 15692 / DSM 22644 / CIP 104116 / JCM 14847 / LMG 12228 / 1C / PRS 101 / PAO1): aroQ (Q9HU05), pheA (Q9HZ67), pchB (Q51507)
- Saccharomyces cerevisiae (strain ATCC 204508 / S288c) (Baker's yeast): ARO7 (P32178)
- Salmonella typhimurium: aroQ (Q93LJ4)
- Schizosaccharomyces pombe (strain 972 / ATCC 24843) (Fission yeast): aro7 (O13739)
- Shewanella oneidensis (strain ATCC 700550 / JCM 31522 / CIP 106686 / LMG 19005 / NCIMB 14063 / MR-1): tyrA (Q8EH68)
- Shigella flexneri: pheA (P0A9K0)
- Stutzerimonas stutzeri (Pseudomonas stutzeri): pheA (P27603)
- Thermus thermophilus: aroH (Q84FH6)
- Trichoderma parareesei (Filamentous fungus): ARO7 (A0A0S0FTT9)
- Yersinia pestis: pheA2 (Q7CHH5)
- Zea mays (Maize): CM1 (B4FNK8), CM2 (B4FUP5)
